2-Hydroxy-6-oxo-7-methylocta-2,4-dienoate (cpd03989) in ModelSEED biochemistry

formula C9H11O4, charge -1, mass 183.0; SMILES CC(C)C(=O)/C=C/C=C(\O)C(=O)[O-]; InChIKey OEUMAONYVQQDBW-LHOHZTISSA-M

Synonyms: 2-hydroxy-6-oxo-7-methyl-octa-2,4-dienoate; 2-hydroxy-7-methyl-6-oxo-2,4-octadienoate

KEGG C06582; MetaCyc CPD-1008

Formed in:
- H+ + 2-Hydroxy-3-carboxy-6-oxo-7-methylocta-2,4-dienoate => CO2 + 2-Hydroxy-6-oxo-7-methylocta-2,4-dienoate (rxn03678, EC 4.1.1.-)
- O2 + 3-Isopropylcatechol => H+ + 2-Hydroxy-6-oxo-7-methylocta-2,4-dienoate (rxn23427, EC 1.13.11.-)
Consumed in:
- H2O + 2-Hydroxy-6-oxo-7-methylocta-2,4-dienoate => H+ + Oxopent-4-enoate + Isobutyrate (rxn03665, EC 3.7.1.-)
- H2O + 2-Hydroxy-6-oxo-7-methylocta-2,4-dienoate => H+ + Isobutyrate + 2-keto-4-pentenoate (rxn24185, EC 3.7.1.-)
- H2O + 2-Hydroxy-6-oxo-7-methylocta-2,4-dienoate => H+ + Isobutyrate + (2Z)-2-hydroxypenta-2,4-dienoate (rxn44939)